blasticidin S
organism not stated, Comparative Toxicogenomics Database, MeSH C004500

Interactions in context:
- LRRC8D gene mutant form results in decreased susceptibility to blasticidin S (PMID 24782309)
- LRRC8D results in increased uptake of blasticidin S (PMID 24782309)
